# Ro3280
Type: synthetic organic

Targets:
- FER tyrosine kinase [FER] (inhibitor, inhibition; pKd 7.3; human; PMID 22172702)
- polo like kinase 1 [PLK1] (inhibitor, inhibition, selective; pIC50 8.5; human; PMID 22172702)
- polo like kinase 1 [PLK1] (inhibitor, inhibition, selective; pKd 10.1; human; PMID 22172702)
- TTK protein kinase [TTK] (inhibitor, inhibition; pKd 7.3; human; PMID 22172702)